Reaction: NAD+ + H2O + 2-quinolinone-4-carboxaldehyde <-> NADH + H+ + 2-quinolinone-4-carboxylate (SABIO-RK)

Homo sapiens: aldehyde dehydrogenase (NAD+) (EC 1.2.1.3), ALDH2 (P05091). Source: Kinetics and Specificity of Human Liver Aldehyde Dehydrogenases toward Aliphatic, Aromatic, and Fused Polycyclic Aldehydes (PMID 8605195).
  - 2-quinolinone-4-carboxaldehyde + NAD+ + H2O => NADH + H+ + 2-quinolinone-4-carboxylate; tissue liver; pH 9.5, 25 °C; kcat 1.567 ± 0.3333 s^-1